glutaconyl-CoA decarboxylase (EC 7.2.4.5): catalytic mechanism

Bacterial Glutaconyl-CoA decarboxylase is an unusual ion transport holozyme, which uses the free energy released from the decarboxylation of glutaconyl CoA to crotonyl CoA in order to power the active transport of sodium ions into the periplasm. The carboxyl transferase subunit, GCDalpha is responsible for the first step in this process whereby the transfer of carbon dioxide to the biotin cofactor on GCDalpha is carried out. This subunit displays structural homology to the family of crotonases such as methylmalonoyl CoA decarboxylase, but little sequence identity, so although it clearly shares a common ancestor, divergence is likely to have occurred a long time in the past.
Reference protein: Glutaconyl-CoA decarboxylase subunit alpha, gcdA (Q06700) of Acidaminococcus fermentans (strain ATCC 25085 / DSM 20731 / CCUG 9996 / CIP 106432 / VR4)
Reaction: trans-4-carboxybut-2-enoyl-CoA(5-) (CHEBI:57353) + hydron (CHEBI:15378) => crotonoyl-CoA(4-) (CHEBI:57332) + carbon dioxide (CHEBI:16526)

Mechanism proposal 1 (rating 3 of 3): In the first stage of the reaction, the decarboxylation of glutaconyl coA occurs spontaneously, forming an enolate intermediate stabilised by an oxyanion hole composed of Gly 194 and Val 151. Protonation of this enolate occurs with biotin acting as the general acid, resulting in the crotonyl CoA product and the enolate form of biotin, stabilised by an oxyanion hole composed of Ile 415 and Ala 457. The enolate form of biotin is thus able to act as a nucleophile to attack the CO2 previously liberated thus forming the carboxylated biotin.
Step 1. Glutaconyl-CoA is decarboxylated forming a crotonyl coA intermediate which is stabilized by Val151 and Gly194.
Step 2. The crotonyl coA intermediate accepts a proton from the biotin cofactor, forming a biotinate which is stabilized by Ile 417 and Ala 457.
Step 3. Nucelophilic attack from the biotinate leads to it becoming carboxylated.
Chemical components: bimolecular nucleophilic addition, overall product formed, native state of cofactor is not regenerated, aldol addition, cofactor used, decarboxylation, overall reactant used, proton transfer
References: Crystal structure of the carboxyltransferase subunit of the bacterial sodium ion pump glutaconyl-coenzyme A decarboxylase (PMID:12853465)

Catalytic residues:
- Gly195 (Gly194 in PDB 1pix chain A, CATH 3.90.226.10), main-N: electrostatic stabiliser
- Val152 (Val151 in PDB 1pix chain A, CATH 3.90.226.10), main-N: electrostatic stabiliser
- Ile418 (Ile417 in PDB 1pix chain B, CATH 3.90.226.10), main-N: electrostatic stabiliser
- Ala458 (Ala457 in PDB 1pix chain B, CATH 3.90.226.10), main-N: electrostatic stabiliser
